Cortisone
KEGG compound C00762
Also called: 17alpha,21-Dihydroxy-4-pregnene-3,11,20-trione; Kendall's compound E; Reichstein's substance Fa

## Properties
- Formula: C21H28O5
- Exact mass: 360.1937
- Mol weight: 360.44

## Reactions
- Cortisol + NAD+ <=> Cortisone + NADH + H+ (R02834, EC 1.1.1.-)
- Cortisol + NADP+ <=> Cortisone + NADPH + H+ (R02836, EC 1.1.1.146)
- 4,5alpha-Dihydrocortisone + NADP+ <=> Cortisone + NADPH + H+ (R02892, EC 1.3.1.22)
- 17alpha,21-Dihydroxy-5beta-pregnane-3,11,20-trione + NADP+ <=> Cortisone + NADPH + H+ (R02893, EC 1.3.1.3)

## Pathways
- Steroid hormone biosynthesis (map00140)
- Metabolic pathways (map01100)
- Aldosterone-regulated sodium reabsorption (map04960)
- Pathways in cancer (map05200)
- Prostate cancer (map05215)
- Glucocorticoid and mineralocorticoid receptor agonists/antagonists (map07225)

## Modules
- C21-Steroid hormone biosynthesis, progesterone => cortisol/cortisone (M00109)

## Networks
- Steroid hormone biosynthesis (nt06019)
- Nuclear receptor signaling (cancer) (nt06227)
- Prostate cancer (nt06272)

## Classification
- Compounds with biological roles > Steroids > 21-Carbon atoms > Pregnane derivatives
- Compounds with biological roles > Hormones and transmitters > Steroid hormones > Glucocorticoids
- Lipids > ST  Sterol lipids > ST02 Steroids > ST0203 C21 steroids (gluco/mineralocorticoids, progestogins) and derivatives

## Comment
- Same as: D07749

## Cross-references
- CAS: 53-06-5
- PubChem: 4024
- ChEBI: 16962
- LIPIDMAPS: LMST02030090
- PDB-CCD: UQC[PDBj]
- J-GLOBAL: J4.139D
